Pathway figure: Targets and treatments affect oxidative stress in gliomas: An overview of molecular mechanisms
Paper: Potential targets and treatments affect oxidative stress in gliomas: An overview of molecular mechanisms. Shiyu Liu, et al. Front Pharmacol. 2022;13:921070. PMC9355528, F1
Text mining of the figure suggests these Homo sapiens genes: SLC25A15, DECR1, CYBA, NCF1, NCF4, RAC2

Caption: Production and regulation of reactive oxygen species (ROS). ROS can be generated both by the endogenous and exogenous pathways. Endogenous pathway includes the mitochondrial respiratory chain and NADPH oxidase. Exogenous pathway includes hypoxia, chemotherapy, and radiation, among others. When oxidation is imbalanced with antioxidant systems will overproduce ROS. And these pathways lead to disease production, promote DNA damage, increase cell autophagy and apoptosis.
